Environmental and Pathological Hypoxia on Male Fertility
Effects of Environmental and Pathological Hypoxia on Male Fertility. Zhibin Li, et al. Front Cell Dev Biol. 2021;9:725933. PMC8473802, F1

Schematic overview of the pathways involved in germ cell damage caused by HIF-1α. In the presence of oxygen, prolyl hydroxylases (PHDs) hydroxylate the HIF-1α, which generates a binding site for the von Hippel Lindau (VHL) protein, a component of the ubiquitin ligase complex, leading to proteasomal degradation of HIF-α. During hypoxia, the enzymatic activity of PHDs is inhibited, leading to stabilization of HIF-1α subunits. After translocation to the nucleus, they complex with their β subunit and bind to hypoxia responsive elements (HREs). The genes activated by HIF perform the following functions in germ cells: apoptosis, which is caused by VEGF/PI3K/AKT signaling pathway, mitochondrial pathway, death receptor pathway and miR210/KLF7 pathway; Proliferation inhibition, which is caused by activating VEGF transcription. Hypoxia can also upregulate the expression of Beclin-1 and LC3II/LC3I, and downregulate the expression of P62 to promote germ cell autophagy.

Automatic matches of the figure's words to Mus musculus gene names (unchecked): Hif1a, oh, Vhl, Klf7
